Regulator: PITX3 (paired like homeodomain 3)
Species: Homo sapiens
Database: CollecTRI2
Regulator class: DNA-binding transcription factor
Content: signed links from curated resources and from text mining of abstracts (ExTRI2); counts in brackets are statements of an increase or a decrease

Activated targets (15):
- ALDH1A1 (aldehyde dehydrogenase 1 family member A1): ExTRI2, NTNU Curated; PMID 22069189, 25501001, 17592014, 15691706
- BDNF (brain derived neurotrophic factor): ExTRI2, GEREDB (10 up, 1 down); PMID 18646205, 17350004, 25501001, 21900559, 23145024
- CHRNA6 (cholinergic receptor nicotinic alpha 6 subunit): ExTRI2; PMID 23213462
- CHRNB3 (cholinergic receptor nicotinic beta 3 subunit): ExTRI2; PMID 23213462
- EN1 (engrailed homeobox 1): ExTRI2; PMID 22069189, 24194952
- F3 (coagulation factor III, tissue factor): NTNU Curated (3 up, 0 down); PMID 15226367
- FOXE3 (forkhead box E3): ExTRI2; PMID 24307298, 25347445
- GDNF (glial cell derived neurotrophic factor): ExTRI2, GEREDB (10 up, 0 down); PMID 18646205, 17350004, 28966651
- KLHL1 (kelch like family member 1): ExTRI2, GEREDB; PMID 19515692
- MIP (major intrinsic protein of lens fiber): ExTRI2, TRRUST (3 up, 0 down); PMID 21698120, 25347445
- NEUROG2 (neurogenin 2): ExTRI2; PMID 24172139
- PTPRU (protein tyrosine phosphatase receptor type U): ExTRI2, GEREDB (2 up, 0 down); PMID 19515692
- SLC18A2 (solute carrier family 18 member A2): ExTRI2, GEREDB (3 up, 0 down); PMID 19780901, 25501001, 22069189
- SLC6A3 (solute carrier family 6 member 3): ExTRI2, TFactS, GEREDB (3 up, 0 down); PMID 19780901, 28743636, 31749842, 22069189, 19515692, 28991698
- TH (tyrosine hydroxylase): ExTRI2, TRRUST, GOA (14 up, 1 down); PMID 22223473, 11299318, 17184956, 15950611, 21368136, 12846972, 26477573, 31317490

Repressed targets (6):
- SOX2 (SRY-box transcription factor 2): ExTRI2, GEREDB (0 up, 2 down); PMID 18385323
- SNCA (synuclein alpha): ExTRI2 (1 up, 1 down); PMID 34707106, 35087392
- DLK1 (delta like non-canonical Notch ligand 1): ExTRI2; PMID 19515692
- HTR2A (5-hydroxytryptamine receptor 2A): ExTRI2; PMID 23159831
- NES (nestin): GEREDB; PMID 18385323
- FOS (Fos proto-oncogene, AP-1 transcription factor subunit): ExTRI2 (1 up, 1 down); PMID 24480473

Targets with no sign in the literature, given a positive sign by the database's default rules (11):
- ADH4 (alcohol dehydrogenase 4 (class II), pi polypeptide): ExTRI2; PMID 25501001
- CCK (cholecystokinin): ExTRI2; PMID 22069189, 23863478, 28800615
- DRD2 (dopamine receptor D2): ExTRI2; PMID 22069189
- EN2 (engrailed homeobox 2): ExTRI2; PMID 22069189
- FGF10 (fibroblast growth factor 10): ExTRI2; PMID 25501001
- NR4A2 (nuclear receptor subfamily 4 group A member 2): ExTRI2; PMID 19144721
- PAX3 (paired box 3): ExTRI2; PMID 21749861
- PAX7 (paired box 7): ExTRI2; PMID 21749861
- PHOX2B (paired like homeobox 2B): ExTRI2; PMID 23251691
- PLCB4 (phospholipase C beta 4): ExTRI2; PMID 16198487
- PROX1 (prospero homeobox 1): ExTRI2; PMID 25347445
